PRSS23: innate immunity interactions
Curated in InnateDB. Organism: Homo sapiens.

APP interacts with PRSS23 (physical association). protein array, PMID 21832049
EGR1 interacts with PRSS23 (physical association; PRSS23 dna). chromatin immunoprecipitation assay, prostate cancer cell line, PMID 19032775